Tobacco Smoke Pollution (part 5 of 9)
Homo sapiens, Comparative Toxicogenomics Database, MeSH D014028

Tobacco Smoke Pollution analog results in increased cleavage of protein:
- CASP3 (PMID 25568320)

Tobacco Smoke Pollution results in increased expression of:
- CDKN1A (PMID 26100223)

Tobacco Smoke Pollution affects the methylation of promoter:
- DNAAF5 (PMID 31039056)

Tobacco Smoke Pollution results in decreased expression of protein modified form:
- DNM1L (PMID 30579903)

Tobacco Smoke Pollution results in increased localization of protein:
- EGR1 (PMID 20621662)

Tobacco Smoke Pollution results in increased lipidation of protein:
- MAP1LC3B (PMID 30579903)

Tobacco Smoke Pollution affects the metabolism of protein:
- NCF1 (PMID 11246141)

Tobacco Smoke Pollution affects the localization of protein:
- NFE2L2 (PMID 22048642)

Tobacco Smoke Pollution analog results in increased degradation of protein:
- NFKBIA (PMID 22363678)

Tobacco Smoke Pollution results in decreased phosphorylation of protein:
- NOS3 (PMID 23454654)

Tobacco Smoke Pollution analog results in decreased expression of protein:
- RAPGEF3 (PMID 22363678)

Tobacco Smoke Pollution analog affects the localization of protein:
- RELA (PMID 22363678)

Tobacco Smoke Pollution results in increased ubiquitination of protein:
- SCARB1 (PMID 22442701)

Tobacco Smoke Pollution results in decreased acetylation of protein:
- TUBA4A (PMID 33660061)

Tobacco Smoke Pollution analog results in increased splicing of mRNA:
- XBP1 (PMID 25568320)

Interactions in context:
- Tobacco Smoke Pollution inhibits the reaction [ABCB1 protein results in increased export of Fluorescent Dyes] (PMID 27450509)
- Tobacco Smoke Pollution inhibits the reaction [ABCC2 protein results in increased export of 5(6)-carboxy-2',7'-dichlorofluorescein analog] (PMID 27450509)
- AHR protein promotes the reaction [Tobacco Smoke Pollution results in increased expression of ABCC4 mRNA] (PMID 27450509)
- AHR protein promotes the reaction [Tobacco Smoke Pollution results in increased expression of ABCG2 mRNA] (PMID 27450509)
- Tobacco Smoke Pollution inhibits the reaction [ABCG2 protein results in increased export of bisbenzimide ethoxide trihydrochloride] (PMID 27450509)
- andrographolide inhibits the reaction [Tobacco Smoke Pollution results in increased expression of ACTA2 protein] (PMID 31128153)
- IL6 protein promotes the reaction [andrographolide inhibits the reaction [Tobacco Smoke Pollution results in increased expression of ACTA2 protein]] (PMID 31128153)
- ACVRL1 mRNA alternative form inhibits the reaction [Tobacco Smoke Pollution results in decreased expression of MTOR protein] (PMID 34524572)
- ACVRL1 mRNA alternative form inhibits the reaction [Tobacco Smoke Pollution results in decreased expression of PTEN protein] (PMID 34524572)
- ACVRL1 mRNA alternative form inhibits the reaction [Tobacco Smoke Pollution results in increased cleavage of CASP3 protein] (PMID 34524572)
- ACVRL1 mRNA alternative form inhibits the reaction [Tobacco Smoke Pollution results in increased expression of BECN1 protein] (PMID 34524572)
- ACVRL1 mRNA alternative form inhibits the reaction [Tobacco Smoke Pollution results in increased expression of MAP1LC3B protein modified form] (PMID 34524572)
- ACVRL1 mRNA alternative form inhibits the reaction [Tobacco Smoke Pollution results in increased phosphorylation of MAPK1 protein] (PMID 34524572)
- ACVRL1 mRNA alternative form inhibits the reaction [Tobacco Smoke Pollution results in increased phosphorylation of MAPK3 protein] (PMID 34524572)
- MIR21 mRNA inhibits the reaction [ACVRL1 mRNA alternative form inhibits the reaction [Tobacco Smoke Pollution results in decreased expression of MTOR protein]] (PMID 34524572)
- MIR21 mRNA inhibits the reaction [ACVRL1 mRNA alternative form inhibits the reaction [Tobacco Smoke Pollution results in decreased expression of PTEN protein]] (PMID 34524572)
- MIR21 mRNA inhibits the reaction [ACVRL1 mRNA alternative form inhibits the reaction [Tobacco Smoke Pollution results in increased cleavage of CASP3 protein]] (PMID 34524572)
- MIR21 mRNA inhibits the reaction [ACVRL1 mRNA alternative form inhibits the reaction [Tobacco Smoke Pollution results in increased expression of BECN1 protein]] (PMID 34524572)
- MIR21 mRNA inhibits the reaction [ACVRL1 mRNA alternative form inhibits the reaction [Tobacco Smoke Pollution results in increased expression of MAP1LC3B protein modified form]] (PMID 34524572)
- MIR21 mRNA inhibits the reaction [ACVRL1 mRNA alternative form inhibits the reaction [Tobacco Smoke Pollution results in increased phosphorylation of MAPK1 protein]] (PMID 34524572)
- MIR21 mRNA inhibits the reaction [ACVRL1 mRNA alternative form inhibits the reaction [Tobacco Smoke Pollution results in increased phosphorylation of MAPK3 protein]] (PMID 34524572)
- AFAP1L2 gene SNP affects the susceptibility to Tobacco Smoke Pollution (PMID 29059373)
- [Tobacco Smoke Pollution results in increased abundance of Cotinine] which affects the methylation of AGER gene (PMID 34009014)
- AHR gene SNP affects the susceptibility to Tobacco Smoke Pollution (PMID 27592400)
- AHR protein promotes the reaction [Tobacco Smoke Pollution results in decreased expression of SLC22A1 mRNA] (PMID 27450509)
- AHR protein promotes the reaction [Tobacco Smoke Pollution results in decreased expression of SLC22A7 mRNA] (PMID 27450509)
- AHR protein promotes the reaction [Tobacco Smoke Pollution results in increased expression of CYP1A1 mRNA] (PMID 27450509)
- AHR protein promotes the reaction [Tobacco Smoke Pollution results in increased expression of CYP1B1 mRNA] (PMID 27450509)
- [[Doxycycline results in increased expression of AHR protein] which co-treated with Tobacco Smoke Pollution] results in increased expression of CYP1B1 mRNA (PMID 22273977)
- Tobacco Smoke Pollution results in increased phosphorylation of and results in increased activity of AKT1 protein (PMID 22457794)
- [Tobacco Smoke Pollution results in increased expression of ARG1 protein] which results in decreased expression of NOS3 protein (PMID 31525342)
- ATF2 protein affects the reaction [Tobacco Smoke Pollution analog results in increased expression of IL6 mRNA] (PMID 26763395)
- Go 6976 inhibits the reaction [Tobacco Smoke Pollution analog results in increased phosphorylation of ATF2 protein] (PMID 26763395)
- oxophenylarsine inhibits the reaction [Tobacco Smoke Pollution analog results in increased phosphorylation of ATF2 protein] (PMID 26763395)
- Pertussis Toxin inhibits the reaction [Tobacco Smoke Pollution analog results in increased phosphorylation of ATF2 protein] (PMID 26763395)
- PLD1 protein affects the reaction [Tobacco Smoke Pollution analog results in increased phosphorylation of ATF2 protein] (PMID 26763395)
- SB 203580 inhibits the reaction [Tobacco Smoke Pollution analog results in increased phosphorylation of ATF2 protein] (PMID 26763395)
- 1,3-dihydroxy-4,4,5,5-tetramethyl-2-(4-carboxyphenyl)tetrahydroimidazole inhibits the reaction [Tobacco Smoke Pollution analog results in increased expression of ATF4 mRNA] (PMID 21703327)
- Acetylcysteine inhibits the reaction [Tobacco Smoke Pollution analog results in increased expression of ATF4 protein] (PMID 25568320)
- manganese tetrakis-(N-methyl-2 pyridyl) porphyrin inhibits the reaction [Tobacco Smoke Pollution analog results in increased expression of ATF4 mRNA] (PMID 21703327)
- trimethyloxamine inhibits the reaction [Tobacco Smoke Pollution analog results in increased expression of ATF4 protein] (PMID 25568320)
- Uric Acid inhibits the reaction [Tobacco Smoke Pollution analog results in increased expression of ATF4 mRNA] (PMID 21703327)
- Acetylcysteine inhibits the reaction [Tobacco Smoke Pollution results in increased expression of ATG12 mRNA] (PMID 33146789)
- FOXO1 protein promotes the reaction [Tobacco Smoke Pollution results in increased expression of ATG12 mRNA] (PMID 33146789)
- FOXO1 protein promotes the reaction [Tobacco Smoke Pollution results in increased expression of ATG12 protein] (PMID 33146789)
- FOXO3 protein inhibits the reaction [Tobacco Smoke Pollution results in increased expression of ATG12 mRNA] (PMID 33146789)
- FOXO3 protein inhibits the reaction [Tobacco Smoke Pollution results in increased expression of ATG12 protein] (PMID 33146789)
- Tobacco Smoke Pollution inhibits the reaction [FOXO3 protein binds to ATG12 promoter] (PMID 33146789)
- Tobacco Smoke Pollution promotes the reaction [FOXO1 protein binds to ATG12 promoter] (PMID 33146789)
- FOXO1 protein promotes the reaction [Tobacco Smoke Pollution results in increased expression of ATG16L1 protein] (PMID 33146789)
- FOXO3 protein inhibits the reaction [Tobacco Smoke Pollution results in increased expression of ATG16L1 protein] (PMID 33146789)
- Tobacco Smoke Pollution promotes the reaction [FOXO1 protein binds to ATG16L1 promoter] (PMID 33146789)
- Acetylcysteine inhibits the reaction [Tobacco Smoke Pollution results in increased expression of ATG16L2 mRNA] (PMID 33146789)
- FOXO1 protein promotes the reaction [Tobacco Smoke Pollution results in increased expression of ATG16L2 mRNA] (PMID 33146789)
- FOXO3 protein inhibits the reaction [Tobacco Smoke Pollution results in increased expression of ATG16L2 mRNA] (PMID 33146789)
- Acetylcysteine inhibits the reaction [Tobacco Smoke Pollution results in increased expression of ATG5 mRNA] (PMID 33146789)
- FOXO1 protein promotes the reaction [Tobacco Smoke Pollution results in increased expression of ATG5 mRNA] (PMID 33146789)
- FOXO1 protein promotes the reaction [Tobacco Smoke Pollution results in increased expression of ATG5 protein] (PMID 33146789)
- FOXO3 protein inhibits the reaction [Tobacco Smoke Pollution results in increased expression of ATG5 mRNA] (PMID 33146789)
- FOXO3 protein inhibits the reaction [Tobacco Smoke Pollution results in increased expression of ATG5 protein] (PMID 33146789)
- Tobacco Smoke Pollution inhibits the reaction [FOXO3 protein binds to ATG5 promoter] (PMID 33146789)
- Tobacco Smoke Pollution promotes the reaction [FOXO1 protein binds to ATG5 promoter] (PMID 33146789)
- Acetylcysteine inhibits the reaction [Tobacco Smoke Pollution results in increased expression of BECN1 mRNA] (PMID 33146789)
- FOXO1 protein promotes the reaction [Tobacco Smoke Pollution results in increased expression of BECN1 mRNA] (PMID 33146789)
- FOXO1 protein promotes the reaction [Tobacco Smoke Pollution results in increased expression of BECN1 protein] (PMID 33146789)
- FOXO3 protein inhibits the reaction [Tobacco Smoke Pollution results in increased expression of BECN1 mRNA] (PMID 33146789)
- FOXO3 protein inhibits the reaction [Tobacco Smoke Pollution results in increased expression of BECN1 protein] (PMID 33146789)
- [Polyribonucleotides results in decreased expression of MIR21 mRNA] inhibits the reaction [Tobacco Smoke Pollution results in increased expression of BECN1 protein] (PMID 34524572)
- Tobacco Smoke Pollution inhibits the reaction [FOXO3 protein binds to BECN1 promoter] (PMID 33146789)
- Tobacco Smoke Pollution promotes the reaction [FOXO1 protein binds to BECN1 promoter] (PMID 33146789)
- [Tobacco Smoke Pollution results in increased abundance of Cotinine] which affects the methylation of BSG gene (PMID 34009014)
- Acetylcysteine inhibits the reaction [Tobacco Smoke Pollution analog results in increased cleavage of CASP3 protein] (PMID 25568320)
- DDIT3 mutant form promotes the reaction [Tobacco Smoke Pollution analog results in increased activity of CASP3 protein] (PMID 25568320)
- MIR145 mRNA inhibits the reaction [Tobacco Smoke Pollution results in increased expression of CASP3 protein modified form] (PMID 30639269)
- NFE2L2 protein inhibits the reaction [Tobacco Smoke Pollution analog results in increased cleavage of CASP3 protein] (PMID 25568320)
- [Polyribonucleotides results in decreased expression of MIR21 mRNA] inhibits the reaction [Tobacco Smoke Pollution results in increased cleavage of CASP3 protein] (PMID 34524572)
- Resveratrol promotes the reaction [Tobacco Smoke Pollution results in increased activity of CASP3 protein] (PMID 20060927)
- Tobacco Smoke Pollution inhibits the reaction [Tobacco Smoke Pollution results in increased activity of CASP3 protein] (PMID 20118622)
- trimethyloxamine inhibits the reaction [Tobacco Smoke Pollution analog results in increased cleavage of CASP3 protein] (PMID 25568320)
- [XBP1 mutant form co-treated with benzyloxycarbonylleucyl-leucyl-leucine aldehyde] promotes the reaction [Tobacco Smoke Pollution analog results in increased cleavage of CASP3 protein] (PMID 25568320)
- 2-(2-amino-3-methoxyphenyl)-4H-1-benzopyran-4-one inhibits the reaction [[Tobacco Smoke Pollution results in increased phosphorylation of and results in increased activity of MAPK1 protein] promotes the reaction [FAS protein binds to CASP8 protein]] (PMID 20118622)
- 2-(2-amino-3-methoxyphenyl)-4H-1-benzopyran-4-one inhibits the reaction [[Tobacco Smoke Pollution results in increased phosphorylation of and results in increased activity of MAPK3 protein] promotes the reaction [FAS protein binds to CASP8 protein]] (PMID 20118622)
- Tobacco Smoke Pollution inhibits the reaction [Tobacco Smoke Pollution results in increased activity of CASP8 protein] (PMID 20118622)
- Tobacco Smoke Pollution promotes the reaction [FAS protein binds to CASP8 protein] (PMID 20118622)
- [Tobacco Smoke Pollution results in increased phosphorylation of and results in increased activity of MAPK1 protein] promotes the reaction [FAS protein binds to CASP8 protein] (PMID 20118622)
- [Tobacco Smoke Pollution results in increased phosphorylation of and results in increased activity of MAPK3 protein] promotes the reaction [FAS protein binds to CASP8 protein] (PMID 20118622)
- MIR145 mRNA inhibits the reaction [Tobacco Smoke Pollution results in increased expression of CASP9 protein modified form] (PMID 30639269)
- Resveratrol promotes the reaction [Tobacco Smoke Pollution results in increased activity of CASP9 protein] (PMID 20060927)
- CAT protein inhibits the reaction [Tobacco Smoke Pollution results in decreased expression of SCARB1 protein] (PMID 22442701)
- FOXO3 protein promotes the reaction [Tobacco Smoke Pollution results in increased expression of CAT mRNA] (PMID 33146789)
- Acetylcysteine inhibits the reaction [Tobacco Smoke Pollution results in increased expression of CCL2 mRNA] (PMID 33146789)
- FOXO3 protein inhibits the reaction [Tobacco Smoke Pollution results in increased expression of CCL2 mRNA] (PMID 33146789)
- FOXO3 protein inhibits the reaction [Tobacco Smoke Pollution results in increased expression of CCL2 protein] (PMID 33146789)
- NLRP10 protein promotes the reaction [Tobacco Smoke Pollution results in increased expression of CCL2 mRNA] (PMID 29501574)
- NLRP10 protein promotes the reaction [Tobacco Smoke Pollution results in increased expression of CCL2 protein] (PMID 29501574)
- sulforaphane inhibits the reaction [[Tobacco Smoke Pollution co-treated with Particulate Matter] results in increased expression of CCL2 mRNA] (PMID 32387680)
- sulforaphane metabolite inhibits the reaction [[Tobacco Smoke Pollution co-treated with Particulate Matter] results in increased expression of CCL2 mRNA] (PMID 32387680)
- [Tobacco Smoke Pollution co-treated with Particulate Matter] results in increased expression of CCL2 mRNA (PMID 32387680)
- Acetylcysteine inhibits the reaction [Tobacco Smoke Pollution results in increased expression of CCL5 mRNA] (PMID 33146789)
- IL17A protein promotes the reaction [Tobacco Smoke Pollution results in increased expression of CCL5 mRNA] (PMID 29501574)
- IL17A protein promotes the reaction [Tobacco Smoke Pollution results in increased expression of CCL5 protein] (PMID 29501574)
- NLRP10 protein promotes the reaction [Tobacco Smoke Pollution results in increased expression of CCL5 mRNA] (PMID 29501574)
- NLRP10 protein promotes the reaction [Tobacco Smoke Pollution results in increased expression of CCL5 protein] (PMID 29501574)
- NLRP10 protein promotes the reaction [Tobacco Smoke Pollution results in increased expression of CCR2 mRNA] (PMID 29501574)
- andrographolide inhibits the reaction [Tobacco Smoke Pollution results in decreased expression of CDH1 protein] (PMID 31128153)
- fisetin inhibits the reaction [Tobacco Smoke Pollution results in decreased expression of CDH1 protein] (PMID 31606474)
- fisetin inhibits the reaction [Tobacco Smoke Pollution results in increased phosphorylation of CDH1 protein] (PMID 31606474)
- IL6 protein promotes the reaction [andrographolide inhibits the reaction [Tobacco Smoke Pollution results in decreased expression of CDH1 protein]] (PMID 31128153)
- SB 3CT compound inhibits the reaction [Tobacco Smoke Pollution results in decreased expression of CDH1 protein] (PMID 31606474)
- andrographolide inhibits the reaction [Tobacco Smoke Pollution results in increased expression of CDH2 protein] (PMID 31128153)
- fisetin inhibits the reaction [Tobacco Smoke Pollution results in increased expression of CDH2 protein] (PMID 31606474)
- IL6 protein promotes the reaction [andrographolide inhibits the reaction [Tobacco Smoke Pollution results in increased expression of CDH2 protein]] (PMID 31128153)
- SB 3CT compound inhibits the reaction [Tobacco Smoke Pollution results in increased expression of CDH2 protein] (PMID 31606474)
- Carbocysteine inhibits the reaction [Tobacco Smoke Pollution results in increased expression of CDKN1A protein] (PMID 24076166)
- CDKN1A gene SNP affects the susceptibility to Tobacco Smoke Pollution (PMID 31405322)
- KL protein inhibits the reaction [Tobacco Smoke Pollution results in increased expression of CDKN1A] (PMID 26100223)
- Tobacco Smoke Pollution results in decreased expression of and results in decreased activity of CFTR protein (PMID 16497995)
- CHRNA3 protein affects the reaction [Tobacco Smoke Pollution results in increased expression of CHRNA5 mRNA] (PMID 18450646)
- CHRNA3 protein affects the reaction [Tobacco Smoke Pollution results in increased expression of CHRNA5 protein] (PMID 18450646)
- CHRNA3 protein affects the reaction [Tobacco Smoke Pollution results in increased expression of CHRNA7 mRNA] (PMID 18450646)
- CHRNA3 protein affects the reaction [Tobacco Smoke Pollution results in increased expression of CHRNA7 protein] (PMID 18450646)
- 1,2-bis(2-aminophenoxy)ethane N,N,N',N'-tetraacetic acid acetoxymethyl ester inhibits the reaction [Tobacco Smoke Pollution results in increased expression of CHRNA5 mRNA] (PMID 18450646)
- 1,2-bis(2-aminophenoxy)ethane N,N,N',N'-tetraacetic acid acetoxymethyl ester inhibits the reaction [Tobacco Smoke Pollution results in increased expression of CHRNA5 protein] (PMID 18450646)
- 4-(4-fluorophenyl)-2-(4-hydroxyphenyl)-5-(4-pyridyl)imidazole inhibits the reaction [Tobacco Smoke Pollution results in increased expression of CHRNA5 mRNA] (PMID 18450646)
- 4-(4-fluorophenyl)-2-(4-hydroxyphenyl)-5-(4-pyridyl)imidazole inhibits the reaction [Tobacco Smoke Pollution results in increased expression of CHRNA5 protein] (PMID 18450646)
- 5-iodo-3-((3,5-dibromo-4-hydroxyphenyl)methylene)-2-indolinone inhibits the reaction [Tobacco Smoke Pollution results in increased expression of CHRNA5 mRNA] (PMID 18450646)
- 5-iodo-3-((3,5-dibromo-4-hydroxyphenyl)methylene)-2-indolinone inhibits the reaction [Tobacco Smoke Pollution results in increased expression of CHRNA5 protein] (PMID 18450646)
- alpha-conotoxin MII inhibits the reaction [Tobacco Smoke Pollution results in increased expression of CHRNA5 mRNA] (PMID 18450646)
- alpha-conotoxin MII inhibits the reaction [Tobacco Smoke Pollution results in increased expression of CHRNA5 protein] (PMID 18450646)
- CHRNA7 protein affects the reaction [Tobacco Smoke Pollution results in increased expression of CHRNA5 mRNA] (PMID 18450646)
- CHRNA7 protein affects the reaction [Tobacco Smoke Pollution results in increased expression of CHRNA5 protein] (PMID 18450646)
- Go 6976 inhibits the reaction [Tobacco Smoke Pollution results in increased expression of CHRNA5 mRNA] (PMID 18450646)
- Go 6976 inhibits the reaction [Tobacco Smoke Pollution results in increased expression of CHRNA5 protein] (PMID 18450646)
- KN 62 inhibits the reaction [Tobacco Smoke Pollution results in increased expression of CHRNA5 mRNA] (PMID 18450646)
- KN 62 inhibits the reaction [Tobacco Smoke Pollution results in increased expression of CHRNA5 protein] (PMID 18450646)
- manumycin inhibits the reaction [Tobacco Smoke Pollution results in increased expression of CHRNA5 mRNA] (PMID 18450646)
- manumycin inhibits the reaction [Tobacco Smoke Pollution results in increased expression of CHRNA5 protein] (PMID 18450646)
- Mecamylamine inhibits the reaction [Tobacco Smoke Pollution results in increased expression of CHRNA5 protein] (PMID 18450646)
- CHRNA6 intron SNP affects the susceptibility to Tobacco Smoke Pollution (PMID 28851948)
- 1,2-bis(2-aminophenoxy)ethane N,N,N',N'-tetraacetic acid acetoxymethyl ester inhibits the reaction [Tobacco Smoke Pollution results in increased expression of CHRNA7 mRNA] (PMID 18450646)
- 1,2-bis(2-aminophenoxy)ethane N,N,N',N'-tetraacetic acid acetoxymethyl ester inhibits the reaction [Tobacco Smoke Pollution results in increased expression of CHRNA7 protein] (PMID 18450646)
- 4-(4-fluorophenyl)-2-(4-hydroxyphenyl)-5-(4-pyridyl)imidazole inhibits the reaction [Tobacco Smoke Pollution results in increased expression of CHRNA7 mRNA] (PMID 18450646)
- 4-(4-fluorophenyl)-2-(4-hydroxyphenyl)-5-(4-pyridyl)imidazole inhibits the reaction [Tobacco Smoke Pollution results in increased expression of CHRNA7 protein] (PMID 18450646)
- Bungarotoxins inhibits the reaction [Tobacco Smoke Pollution results in increased expression of CHRNA7 protein] (PMID 18450646)
- CHRNA7 protein affects the reaction [Tobacco Smoke Pollution results in increased expression of GATA2 mRNA] (PMID 18450646)
- CHRNA7 protein affects the reaction [Tobacco Smoke Pollution results in increased expression of GATA2 protein] (PMID 18450646)
- GATA2 protein affects the reaction [Tobacco Smoke Pollution results in increased expression of CHRNA7 mRNA] (PMID 18450646)
- GATA2 protein affects the reaction [Tobacco Smoke Pollution results in increased expression of CHRNA7 protein] (PMID 18450646)
- KN 62 inhibits the reaction [Tobacco Smoke Pollution results in increased expression of CHRNA7 mRNA] (PMID 18450646)
- KN 62 inhibits the reaction [Tobacco Smoke Pollution results in increased expression of CHRNA7 protein] (PMID 18450646)
- CHRNB3 gene SNP affects the susceptibility to Tobacco Smoke Pollution (PMID 28851948)
- fisetin inhibits the reaction [Tobacco Smoke Pollution results in increased expression of CTNNB1 protein] (PMID 31606474)
- GSK3B protein inhibits the reaction [Tobacco Smoke Pollution results in increased activity of [CTNNB1 protein binds to TCF4 protein]] (PMID 19429245)
- SB 3CT compound inhibits the reaction [Tobacco Smoke Pollution results in increased expression of CTNNB1 protein] (PMID 31606474)
- Tobacco Smoke Pollution results in increased activity of [CTNNB1 protein binds to TCF4 protein] (PMID 19429245)
- Tobacco Smoke Pollution results in increased expression of and affects the localization of CTNNB1 protein (PMID 19429245)
- IL17A protein promotes the reaction [Tobacco Smoke Pollution results in increased expression of CXCL1 mRNA] (PMID 29501574)
- NLRP10 protein promotes the reaction [Tobacco Smoke Pollution results in increased expression of CXCL1 mRNA] (PMID 29501574)
- sulforaphane inhibits the reaction [[Tobacco Smoke Pollution co-treated with Particulate Matter] results in increased expression of CXCL1 mRNA] (PMID 32387680)
- sulforaphane metabolite inhibits the reaction [[Tobacco Smoke Pollution co-treated with Particulate Matter] results in increased expression of CXCL1 mRNA] (PMID 32387680)
- [Tobacco Smoke Pollution co-treated with Particulate Matter] results in increased expression of CXCL1 mRNA (PMID 32387680)
- 8-(4-chloro-phenylthio)-2'-O-methyladenosine-3'-5'-cyclic monophosphate inhibits the reaction [Tobacco Smoke Pollution analog results in increased secretion of CXCL8 protein] (PMID 22363678)
- [8-bromoadenosine-3',5'-cyclic monophosphorothioate co-treated with adenosine-3',5'-cyclic phosphorothioate] inhibits the reaction [N(6)-benzoyl-cyclic AMP inhibits the reaction [Tobacco Smoke Pollution analog results in increased secretion of CXCL8 protein]] (PMID 22363678)
- Acetylcysteine inhibits the reaction [Tobacco Smoke Pollution results in increased expression of CXCL8 mRNA] (PMID 33146789)
- Carbocysteine inhibits the reaction [Tobacco Smoke Pollution promotes the reaction [IL1B results in increased secretion of CXCL8 protein]] (PMID 24076166)
- Fenoterol inhibits the reaction [Tobacco Smoke Pollution analog results in increased expression of CXCL8 mRNA] (PMID 22363678)
- Fenoterol inhibits the reaction [Tobacco Smoke Pollution analog results in increased secretion of CXCL8 protein] (PMID 22363678)
- FOXO3 protein inhibits the reaction [Tobacco Smoke Pollution results in increased expression of CXCL8 mRNA] (PMID 33146789)
- FOXO3 protein inhibits the reaction [Tobacco Smoke Pollution results in increased expression of CXCL8 protein] (PMID 33146789)
- IL17A protein promotes the reaction [Tobacco Smoke Pollution results in increased expression of CXCL8 mRNA] (PMID 29501574)
- Ketanserin inhibits the reaction [Tobacco Smoke Pollution results in increased secretion of CXCL8 protein] (PMID 22048642)
- KLF5 protein inhibits the reaction [MIR145 mRNA inhibits the reaction [Tobacco Smoke Pollution results in increased expression of CXCL8 protein]] (PMID 30639269)
- MAP2K1 protein affects the reaction [Tobacco Smoke Pollution results in increased secretion of CXCL8 protein] (PMID 22048642)
- MIR145 mRNA inhibits the reaction [Tobacco Smoke Pollution results in increased expression of CXCL8 protein] (PMID 30639269)
- MIR218-2 mRNA inhibits the reaction [Tobacco Smoke Pollution results in increased expression of CXCL8 mRNA] (PMID 28864214)
- MIR218-2 mRNA inhibits the reaction [Tobacco Smoke Pollution results in increased secretion of CXCL8 protein] (PMID 28864214)
- N-(2-(4-bromocinnamylamino)ethyl)-5-isoquinolinesulfonamide inhibits the reaction [N(6)-benzoyl-cyclic AMP inhibits the reaction [Tobacco Smoke Pollution analog results in increased secretion of CXCL8 protein]] (PMID 22363678)
- N(6)-benzoyl-cyclic AMP inhibits the reaction [Tobacco Smoke Pollution analog results in increased expression of CXCL8 mRNA] (PMID 22363678)
- N(6)-benzoyl-cyclic AMP inhibits the reaction [Tobacco Smoke Pollution analog results in increased secretion of CXCL8 protein] (PMID 22363678)
- NFE2L2 protein affects the reaction [Tobacco Smoke Pollution results in increased secretion of CXCL8 protein] (PMID 22048642)
- NLRP10 protein promotes the reaction [Tobacco Smoke Pollution results in increased expression of CXCL8 mRNA] (PMID 29501574)
- Particulate Matter promotes the reaction [Tobacco Smoke Pollution results in increased expression of and results in increased secretion of CXCL8 protein] (PMID 32387680)
- PPP2R1A protein affects the reaction [Tobacco Smoke Pollution results in increased expression of CXCL8 protein] (PMID 22223484)
- [[RAPGEF3 co-treated with RAPGEF4] results in increased susceptibility to 8-(4-chloro-phenylthio)-2'-O-methyladenosine-3'-5'-cyclic monophosphate] affects the reaction [Tobacco Smoke Pollution analog results in increased secretion of CXCL8 protein] (PMID 22363678)
- SB 203580 inhibits the reaction [Tobacco Smoke Pollution results in increased secretion of CXCL8 protein] (PMID 22048642)
- SC 514 inhibits the reaction [Tobacco Smoke Pollution analog results in increased secretion of CXCL8 protein] (PMID 22363678)
- sulforaphane inhibits the reaction [[Tobacco Smoke Pollution co-treated with Particulate Matter] results in increased expression of and results in increased secretion of CXCL8 protein] (PMID 32387680)
- sulforaphane inhibits the reaction [[Tobacco Smoke Pollution co-treated with Particulate Matter] results in increased expression of CXCL8 mRNA] (PMID 32387680)
